Pathway figure: Schematic depicting the complex V (F1F0-ATPase) assembly pathway showing known mitochondrial disease genes in red, mtDNA-encoded proteins underlined and assembly factors in italics
Paper: Blackout in the powerhouse: clinical phenotypes associated with defects in the assembly of OXPHOS complexes and the mitoribosome. Daniella H. Hock, et al. Biochem J. 2020 Nov 13;477(21):4085-4132. PMC7657662, F6
Automatic matches of the figure's words to Homo sapiens gene names (unchecked): ATF1, APAF1, F2, ATF2, ATP5PF, MT-ATP6, MT-ATP8, ATP5MC1

Caption: To aid correlation with disease genes, subunits have been labelled according to their gene name. The commonly used protein names are in parenthesis as follows: three copies of the ATP5F1A (α-subunit) and ATP5F1B (β-subunit) are assembled with the aid of the chaperones ATPAF1 and ATPAF2 with later binding of the subunits ATP5F1C1 (γ-subunit), ATP5F1D (δ-subunit) and ATP5F1E (ε-subunit). The membrane ring composed of ATP5MC1 (c-subunits; also encoded by ATP5MC2 and ATP5MC2) subunits is assembled and joins the pre-complex V prior to the addition of the subunits ATP5PB (b-subunit), ATP5PD (d-subunit), ATP5PF (F6-subunit) and ATP5PO (OSCP). The assembly pathway is followed by integration of ATP5ME (e-subunit), ATP5MF (f-subunit) and ATP5MG (g-subunit) and then by the mtDNA-encoded ATP6 (subunit 6) and ATP8 (subunit 8). The last subunits ATP5MPL (MP68) and ATP5MD (DAPIT) are added to complete the assembly of complex V. IMM, inner mitochondrial membrane; Matrix, mitochondrial matrix.
